# [thyroglobulin]-thyroxine (Thyroglobulin, TG, UniProt P01266)

Organism: Homo sapiens
Cofactors: Thyroxine

## Function
Precursor of the iodinated thyroid hormones thyroxine (T4) and triiodothyronine (T3).

## Reactions it takes part in
[thyroglobulin]-3,5,3'-triiodo-L-thyronine + Iodide + Hydrogen peroxide => [thyroglobulin]-thyroxine + 2 Water; catalysed by Thyroid peroxidase
[thyroglobulin]-thyroxine => Thyroglobulin + Thyroxine